Organism: Escherichia coli (strain SMS-3-5 / SECEC)

Member: Cytochrome c-552, gene nrfA (EcSMS35_4532), UniProt B1LPN5, EC 1.7.2.2
  6 Fe(III)-[cytochrome c] + NH4(+) + 2 H2O = 6 Fe(II)-[cytochrome c] + nitrite + 8 H(+) [RHEA:13089]
  Cofactors: Ca(2+), heme c
  Location: Periplasm
  Evidence for the pathway: by sequence model

Pathway: nitrate reduction (assimilation) (nitrogen metabolism) in Escherichia coli (strain SMS-3-5 / SECEC).
